Category: Primary microcephaly
Organism: Homo sapiens
Source: DisGeNet, disease

Members (109):
1. AGMO, ANKLE2, ASPM, ATRIP, ATRX, BLM, BRCA2, BRIP1, CASK, CDC6, CDK5RAP2, CDK6, CDT1, CENPE, CENPF, CEP135, CEP152, CEP63, CKAP2L, CPAP, CREBBP, CRIPT, CTNNB1, DDX11, DHCR7, DIAPH1, DNA2, DONSON, DPP6, DYRK1A, EFTUD2, EOMES, EPRS1, ERCC4, ERCC5, ERCC6, ERCC8, FANCA, FANCB, FANCC, FANCD2, FANCE, FANCF, FANCG, FANCI, FANCL, FANCM, GMNN, HDAC8, IARS1
2. IER3IP1, IGF1, IGF1R, KIF11, KIFBP, KNL1, LARP7, LIG4, MCPH1, MFSD2A, MRE11, MSMO1, MYCN, NBN, NDE1, NHEJ1, NIN, NIPBL, NSMCE2, ORC1, ORC4, ORC6, PALB2, PCNT, PDHA1, PHC1, PLAA, PLK4, PNKP, POC1A, PPP1R15B, PQBP1, PRUNE1, QARS1, RAD21, RAD51C, RBBP8, RPL10, RTTN, SASS6, SLC25A19, SLC9A6, SLX4, SMC1A, SMC3, STAMBP, STIL, TAF13, TRAIP, TRMT10A
3. TUBGCP3, TUBGCP4, TUBGCP6, WDFY3, WDR62, WDR73, XRCC4, ZEB2, ZNF335